SLC6A7 (Homo sapiens): relations recorded in HumanCyc
These relations were computed from reaction records, so a cited paper may support only one of the underlying steps.

SLC6A7 catalyses a step that follows the step catalysed by ATP1A1 [PMID 2430951, 2477373, 2559024, 2838329, 7651355, 7945388 and 14 more]; ATP1A2 [PMID 2430951, 2477373, 2559024, 2838329, 7651355, 7945388 and 14 more]; ATP1A3 [PMID 2430951, 2477373, 2559024, 2838329, 7651355, 7945388 and 14 more]; ATP1A4 [PMID 2430951, 2477373, 2559024, 2838329, 7651355, 7945388 and 14 more]; ATP1B1 [PMID 2430951, 2477373, 2559024, 2838329, 7651355, 7945388 and 14 more]; ATP1B2 [PMID 2430951, 2477373, 2559024, 2838329, 7651355, 7945388 and 14 more]; ATP1B3 [PMID 2430951, 2477373, 2559024, 2838329, 7651355, 7945388 and 14 more]; FXYD2 [PMID 2430951, 2477373, 2559024, 2838329, 7651355, 7945388 and 10 more]; NKAIN1; NKAIN2; NKAIN3; NKAIN4; SLC24A2 [PMID 9478004, 10484410, 10662833, 11294880, 12379639, 12719981 and 1 more]; SLC24A3 [PMID 9478004, 10484410, 10662833, 11294880, 12379639, 12719981 and 1 more]; SLC24A4; SLC24A5; SLC8A1; SLC8A2 [PMID 2484986, 12406570, 12719981].
SLC6A7 catalyses a step that precedes the step catalysed by ATP1A1 [PMID 2430951, 2477373, 2559024, 2838329, 7651355, 7945388 and 14 more]; ATP1A2 [PMID 2430951, 2477373, 2559024, 2838329, 7651355, 7945388 and 14 more]; ATP1A3 [PMID 2430951, 2477373, 2559024, 2838329, 7651355, 7945388 and 14 more]; ATP1A4 [PMID 2430951, 2477373, 2559024, 2838329, 7651355, 7945388 and 14 more]; ATP1B1 [PMID 2430951, 2477373, 2559024, 2838329, 7651355, 7945388 and 14 more]; ATP1B2 [PMID 2430951, 2477373, 2559024, 2838329, 7651355, 7945388 and 14 more]; ATP1B3 [PMID 2430951, 2477373, 2559024, 2838329, 7651355, 7945388 and 14 more]; EPRS1 [PMID 1556743, 1988429, 2227938, 3290852, 7651355, 8188258]; FXYD2 [PMID 2430951, 2477373, 2559024, 2838329, 7651355, 7945388 and 10 more]; NKAIN1; NKAIN2; NKAIN3; NKAIN4; PARS2; PRODH [PMID 11280728, 22333530]; SLC24A2 [PMID 9478004, 10484410, 10662833, 11294880, 12379639, 12719981 and 1 more]; SLC24A3 [PMID 9478004, 10484410, 10662833, 11294880, 12379639, 12719981 and 1 more]; SLC24A4; SLC24A5 [PMID 7651355, 7945388, 12889669, 18166528, 23010199, 23364476]; SLC8A1; SLC8A2 [PMID 2484986, 12406570, 12719981].
SLC6A7 controls transport of the chemical L-proline zwitterion [PMID 7651355]; sodium(1+) [PMID 7651355, 7945388, 12889669].